Organism: Brucella abortus (strain S19)

Sub-pathway: dimethylallyl diphosphate from (2E)-4-hydroxy-3-methylbutenyl diphosphate
Step 1 of 1: 4-hydroxy-3-methylbut-2-enyl diphosphate reductase, gene ispH (BAbS19_I04640), UniProt B2S9W9, EC 1.17.7.4
  isopentenyl diphosphate + 2 oxidized [2Fe-2S]-[ferredoxin] + H2O = (2E)-4-hydroxy-3-methylbut-2-enyl diphosphate + 2 reduced [2Fe-2S]-[ferredoxin] + 2 H(+) [RHEA:24488]
  dimethylallyl diphosphate + 2 oxidized [2Fe-2S]-[ferredoxin] + H2O = (2E)-4-hydroxy-3-methylbut-2-enyl diphosphate + 2 reduced [2Fe-2S]-[ferredoxin] + 2 H(+) [RHEA:24825]
  Cofactors: [4Fe-4S] cluster
  Evidence for the pathway: by sequence model

Pathway: dimethylallyl diphosphate biosynthesis (isoprenoid biosynthesis) in Brucella abortus (strain S19).
